2,4-Dichlorophenoxyacetic Acid
Squalus acanthias, Comparative Toxicogenomics Database, MeSH D015084

Interactions in context:
- HSP70 protein affects the transport of 2,4-Dichlorophenoxyacetic Acid (PMID 17234624)
